Pathway figure: Canonical NFKB signaling network regulated by miRNAs
Paper: MicroRNA Roles in the NF-κB Signaling Pathway during Viral Infections. Zeqian Gao, et al. Biomed Res Int. 2014;2014:436097. PMC3996895, Figure 2
Automatic matches of the figure's words to Homo sapiens gene names (unchecked): MYD88, CYLD, PDCD4

Caption: Canonical NF-κB signaling network regulated by miRNAs. PRRs are activated by different types of pathogens and initiate signaling transduction to induce the production of inflammatory cytokines. Host- or virus-derived miRNAs are involved in delicate regulation of the pathway at multiple levels. PRRs: pattern recognition receptors; MyD88: myeloid differentiation primary response gene 88; IRAK: Interleukin-1 receptor-associated kinase; TRAF: TNF receptor-associated factor; CYLD: Cylindromatosis; TAB: TAK1-binding protein; TAK: TGF-β-activating kinase; NEMO: NF-κB Essential Modulator or IKKγ; PENT: phosphatase and tensin homologue; SMAD7: mothers against decapentaplegic homolog 7; PDCD4: programmed cell death protein 4; NFR: NF-κB repressing factor.
